Curated chemical-gene interactions, Comparative Toxicogenomics Database
Organism: Lamellidens marginalis

Effects on cell and tissue processes:
- [Metals, Heavy results in increased lipid oxidation] which results in increased abundance of the compound, in Muscles (PMID 28537033)
- [Water Pollutants, Chemical results in increased lipid oxidation] which results in increased abundance of the compound, in Muscles (PMID 28537033)

Compound: Thiobarbituric Acid Reactive Substances (MeSH D017392)
